Organism: Saccharomyces cerevisiae S288C
Source: YMDB

## Reactions of these enzymes among the pathway's metabolites
1. Pyruvic acid + hydron => Carbon dioxide + Acetaldehyde; enzyme: Pyruvate decarboxylase isozyme 2 (PDC5), Pyruvate decarboxylase isozyme 3 (PDC6), Pyruvate decarboxylase isozyme 1 (PDC1)
2. Acetaldehyde + hydron + NADH <=> Ethanol + NAD; enzyme: NADP-dependent alcohol dehydrogenase 7 (ADH7), NADP-dependent alcohol dehydrogenase 6 (ADH6)
3. Adenosine triphosphate + Pyruvic acid <=> Adenosine diphosphate + Phosphoenolpyruvic acid; enzyme: Pyruvate kinase 2 (PYK2)
4. 2-phospho-D-glyceric acid <=> 3-phospho-D-glyceric acid; enzyme: Phosphoglycerate mutase 1 (GPM1)

## Proteins
Pyruvate decarboxylase isozyme 2 (PDC5, YLR134W, P16467); Pyruvate decarboxylase isozyme 3 (PDC6, YGR087C, P26263); Pyruvate decarboxylase isozyme 1 (PDC1, YLR044C, P06169); Hexokinase-1 (HXK1, YFR053C, P04806); 6-phosphofructokinase subunit beta (PFK2, YMR205C, P16862); Pyruvate kinase 2 (PYK2, YOR347C, P52489); Glyceraldehyde-3-phosphate dehydrogenase 3 (TDH3, YGR192C, P00359); NADP-dependent alcohol dehydrogenase 7 (ADH7, YCR105W, P25377); NADP-dependent alcohol dehydrogenase 6 (ADH6, YMR318C, Q04894); Bifunctional protein GAL10 (GAL10, YBR019C, P04397); Phosphoglycerate mutase 1 (GPM1, YKL152C, P00950); Putative hexose transporter 12 (HXT12, YIL170W, P40441)

## Metabolites
Acetaldehyde; Fructose 6-phosphate; Fructose 1,6-bisphosphate; Adenosine triphosphate; NAD; D-Glyceraldehyde 3-phosphate; NADH; Beta-D-Glucose; Pyruvic acid; Glyceric acid 1,3-biphosphate; Alpha-D-Glucose; Phosphoenolpyruvic acid; D-Glucose; Glucose 1-phosphate; Beta-D-Glucose 6-phosphate; Dihydroxyacetone phosphate; 3-Phosphoglyceric acid; 2,3-bisphospho-D-glyceric acid; 2-phospho-D-glyceric acid; D-fructose 1,6-bisphosphate; 3-phospho-D-glyceric acid; potassium atom; hydron; Ethanol; water; phosphate; Carbon dioxide; ADP; Glucose 6-phosphate; alpha-D-glucose 1-phosphate; Magnesium; Potassiumpotassium(1+) ionK; Phosphoric acid

Pathway: Ethanol fermentation (PW002448)